Regulon: PYE regulon
Species: Arabidopsis thaliana
Database: AGRIS AtRegNet
Regulator gene: AT3G47640, basic helix-loop-helix (bHLH) DNA-binding superfamily protein

Repressed targets (3):
- ZIF1 (AT5G13740), zinc induced facilitator 1: direct, Long et al. 2010, PMID 20675571
- FRO3 (AT1G23020), ferric reduction oxidase 3: direct, Long et al. 2010, PMID 20675571
- NAS4 (AT1G56430), nicotianamine synthase 4: direct, Long et al. 2010, PMID 20675571
